Text mining of the figure suggests these Homo sapiens genes: NOX1, NOX4, NOX5, JAK2, MMP2, EIF4E, STAT3, PDK1, IL4R

Caption: Examples of NOX signal transduction. NOX1-derived ROS can affect the following: differentiation through the p38 and ERK1/2 pathway, hypertrophy via p38-mediated activation of Akt, cell migration by the activation of cSrc protein, and cellular growth by the activation of ERK1/2; and subsequent activation of transcription factor Ets-1 and upregulation of cyclin D. nox1 also downregulates the expression and activity of the antiangiogenic receptor PPARα, known to inhibit the transcription factor NF-κB and, therefore, affects angiogenesis. NOX1 can be activated by thrombin, PDGF, or Ang II; activated by TNFα, thrombin or NF-κB NOX2-generated ROS promote migration and angiogenesis through the Akt and cSrc pathways. NOX2-mediated regulation of angiogenesis also occurs via VE-cadherin; via the activation of p38 or the inhibition of ERK1/2 NOX4-derived ROS promotion; via the activation of p38 or the inhibition of ERK1/2 differentiation, which regulates growth, by eiF4E and pRB pathways, and migration (through the activation of MMP2). NOX4 expression and activity can be increased by TGF-β1 or Ang II; NOX5 promotes growth and inflammation, respectively, through JAK-2/STAT3 and NF-κB signaling pathways. ROS production by NOX5 can be activated by IL4 or PDGF; there will be always some omitted proteins, no matter how detailed is the scheme.
Paper: NADPH Oxidases: Insights into Selected Functions and Mechanisms of Action in Cancer and Stem Cells. Magdalena Skonieczna, et al. Oxid Med Cell Longev. 2017;2017:9420539. PMC5463201, Figure 3
Pathway figure: Examples of NOX signal transduction
